thi1 regulon
Schizosaccharomyces pombe, Gene Ontology annotations (PomBase)

Regulator gene: SPAC1486.10, DNA-binding transcription factor Thi1

Activated targets (1):
- nmt1 (SPCC1223.02), 4-amino-5-hydroxymethyl-2-methylpyrimidine phosphate synthase Nmt1: target of DNA-binding transcription activator activity, RNA polymerase II-specific, mutant phenotype, PMID 8163491; target of regulation of transcription by RNA polymerase II, mutant phenotype, during or as part of positive regulation of thiamine biosynthetic process, PMID 16874521; target of positive regulation of transcription by RNA polymerase II, mutant phenotype, PMID 8163491
